INSRR
Organism: Homo sapiens
Protein name: Insulin receptor-related protein

Ligands in cell-cell communication lists:
24-Epibrassinolide: listed by MetaLinksDB; metabolite binding; score 339
Fumaric acid: listed by MetaLinksDB; metabolite binding; score 428
L-2,4-diaminobutyric acid: listed by MetaLinksDB; metabolite binding; score 428
Sunitinib: listed by MetaLinksDB; metabolite binding; score 835; metabolite inhibition
beta-Sitostenone: listed by MetaLinksDB; metabolite binding; score 428